Relations of Homo sapiens THOC1 in Comparative Toxicogenomics Database, through Pathway Commons
Gene-to-gene relations here were derived automatically, often by joining two papers through a shared chemical. They need not mean that one gene acts on the other.

THOC1 has its expression controlled by FGF2 [PMID 37664457].
THOC1 has its state changed by OGA.
THOC1 is affected by (-)-epigallocatechin 3-gallate [PMID 22079256, 35701726]; 2,3,7,8-tetrachlorodibenzodioxine [PMID 21570461, 22574217, 24680724]; 2-methylcholine [PMID 21179406]; 5-fluorouracil [PMID 16709241]; FR900359 [PMID 37730182]; Nicotine [PMID 16949557]; Resveratrol [PMID 23557933]; acrolein [PMID 32699268]; alpha-pinene [PMID 32699268]; aristolochic acid A [PMID 33212167]; bisphenol A [PMID 27571134, 33670352, 36737804]; caffeine [PMID 35688186]; calcitriol [PMID 21592394]; copper(II) sulfate [PMID 19549813]; coumarin [PMID 35688186]; dicrotophos [PMID 28302478]; enzyme inhibitor [PMID 23301498]; ivermectin [PMID 32959892]; methyl methanesulfonate [PMID 23649840, 26011545]; methylparaben [PMID 31745603]; ozone [PMID 32699268]; potassium chromate [PMID 22079256]; quercetin [PMID 21632981]; temozolomide [PMID 31758290]; testosterone [PMID 21592394].
THOC1 is affected by volatile organic compound [PMID 32699268].